1,2-Dimethylhydrazine (part 6 of 21)
Mus musculus, Comparative Toxicogenomics Database, MeSH D019813

- [1,2-Dimethylhydrazine co-treated with Folic Acid] results in decreased expression of CLMN mRNA (PMID 22206623)
- [1,2-Dimethylhydrazine co-treated with Folic Acid] results in decreased expression of CLN5 mRNA (PMID 22206623)
- [1,2-Dimethylhydrazine co-treated with Folic Acid] results in decreased expression of CLN6 mRNA (PMID 22206623)
- [1,2-Dimethylhydrazine co-treated with Folic Acid] results in decreased expression of CLNS1A mRNA (PMID 22206623)
- [1,2-Dimethylhydrazine co-treated with Folic Acid] results in decreased expression of CLOCK mRNA (PMID 22206623)
- [1,2-Dimethylhydrazine co-treated with Folic Acid] results in increased expression of CLPB mRNA (PMID 22206623)
- [1,2-Dimethylhydrazine co-treated with Folic Acid] results in decreased expression of CLPP mRNA (PMID 22206623)
- [1,2-Dimethylhydrazine co-treated with Folic Acid] results in decreased expression of CLPS mRNA (PMID 22206623)
- [1,2-Dimethylhydrazine co-treated with Folic Acid] results in decreased expression of CLPTM1 mRNA (PMID 22206623)
- [1,2-Dimethylhydrazine co-treated with Folic Acid] results in decreased expression of CLPTM1L mRNA (PMID 22206623)
- [1,2-Dimethylhydrazine co-treated with Folic Acid] results in decreased expression of CLPX mRNA (PMID 22206623)
- [1,2-Dimethylhydrazine co-treated with Folic Acid] results in decreased expression of CLTA mRNA (PMID 22206623)
- [1,2-Dimethylhydrazine co-treated with Folic Acid] results in decreased expression of CLTB mRNA (PMID 22206623)
- [1,2-Dimethylhydrazine co-treated with Folic Acid] results in decreased expression of CLTC mRNA (PMID 22206623)
- [1,2-Dimethylhydrazine co-treated with Folic Acid] results in increased expression of CLU mRNA (PMID 22206623)
- [1,2-Dimethylhydrazine co-treated with Folic Acid] results in decreased expression of CLUH mRNA (PMID 22206623)
- [1,2-Dimethylhydrazine co-treated with Folic Acid] results in increased expression of CMAH mRNA (PMID 22206623)
- [1,2-Dimethylhydrazine co-treated with Folic Acid] results in decreased expression of CMAS mRNA (PMID 22206623)
- [1,2-Dimethylhydrazine co-treated with Folic Acid] results in decreased expression of CMBL mRNA (PMID 22206623)
- [1,2-Dimethylhydrazine co-treated with Folic Acid] results in decreased expression of CMC1 mRNA (PMID 22206623)
- [1,2-Dimethylhydrazine co-treated with Folic Acid] results in decreased expression of CMPK1 mRNA (PMID 22206623)
- [1,2-Dimethylhydrazine co-treated with Folic Acid] results in decreased expression of CMSS1 mRNA (PMID 22206623)
- [1,2-Dimethylhydrazine co-treated with Folic Acid] results in decreased expression of CMTM3 mRNA (PMID 22206623)
- [1,2-Dimethylhydrazine co-treated with Folic Acid] results in decreased expression of CMTM7 mRNA (PMID 22206623)
- [1,2-Dimethylhydrazine co-treated with Folic Acid] results in decreased expression of CNBP mRNA (PMID 22206623)
- [1,2-Dimethylhydrazine co-treated with Folic Acid] results in decreased expression of CNEP1R1 mRNA (PMID 22206623)
- [1,2-Dimethylhydrazine co-treated with Folic Acid] results in decreased expression of CNIH1 mRNA (PMID 22206623)
- Folic Acid inhibits the reaction [1,2-Dimethylhydrazine results in decreased expression of CNIH2 mRNA] (PMID 22206623)
- [1,2-Dimethylhydrazine co-treated with Folic Acid] results in decreased expression of CNKSR3 mRNA (PMID 22206623)
- Folic Acid inhibits the reaction [1,2-Dimethylhydrazine results in increased expression of CNN2 mRNA] (PMID 22206623)
- [1,2-Dimethylhydrazine co-treated with Folic Acid] results in decreased expression of CNN3 mRNA (PMID 22206623)
- [1,2-Dimethylhydrazine co-treated with Folic Acid] results in decreased expression of CNOT2 mRNA (PMID 22206623)
- [1,2-Dimethylhydrazine co-treated with Folic Acid] results in increased expression of CNOT6 mRNA (PMID 22206623)
- Folic Acid inhibits the reaction [1,2-Dimethylhydrazine results in increased expression of CNP mRNA] (PMID 22206623)
- [1,2-Dimethylhydrazine co-treated with Folic Acid] results in decreased expression of CNPY2 mRNA (PMID 22206623)
- [1,2-Dimethylhydrazine co-treated with Folic Acid] results in decreased expression of CNPY3 mRNA (PMID 22206623)
- [1,2-Dimethylhydrazine co-treated with Folic Acid] results in increased expression of CNRIP1 mRNA (PMID 22206623)
- [1,2-Dimethylhydrazine co-treated with Folic Acid] results in decreased expression of CNST mRNA (PMID 22206623)
- [1,2-Dimethylhydrazine co-treated with Folic Acid] results in increased expression of CNTN1 mRNA (PMID 22206623)
- [1,2-Dimethylhydrazine co-treated with Folic Acid] results in decreased expression of COA3 mRNA (PMID 22206623)
- [1,2-Dimethylhydrazine co-treated with Folic Acid] results in decreased expression of COA4 mRNA (PMID 22206623)
- [1,2-Dimethylhydrazine co-treated with Folic Acid] results in decreased expression of COA5 mRNA (PMID 22206623)
- [1,2-Dimethylhydrazine co-treated with Folic Acid] results in decreased expression of COA6 mRNA (PMID 22206623)
- [1,2-Dimethylhydrazine co-treated with Folic Acid] results in increased expression of COA8 mRNA (PMID 22206623)
- [1,2-Dimethylhydrazine co-treated with Folic Acid] results in decreased expression of COBL mRNA (PMID 22206623)
- [1,2-Dimethylhydrazine co-treated with Folic Acid] results in decreased expression of COBLL1 mRNA (PMID 22206623)
- [1,2-Dimethylhydrazine co-treated with Folic Acid] results in decreased expression of COG3 mRNA (PMID 22206623)
- [1,2-Dimethylhydrazine co-treated with Folic Acid] results in decreased expression of COG4 mRNA (PMID 22206623)
- [1,2-Dimethylhydrazine co-treated with Folic Acid] results in decreased expression of COG6 mRNA (PMID 22206623)
- [1,2-Dimethylhydrazine co-treated with Folic Acid] results in decreased expression of COG7 mRNA (PMID 22206623)
- [1,2-Dimethylhydrazine co-treated with Folic Acid] results in decreased expression of COIL mRNA (PMID 22206623)
- [1,2-Dimethylhydrazine co-treated with Folic Acid] results in increased expression of COL16A1 mRNA (PMID 22206623)
- Folic Acid inhibits the reaction [1,2-Dimethylhydrazine results in increased expression of COL1A2 mRNA] (PMID 22206623)
- [1,2-Dimethylhydrazine co-treated with Folic Acid] results in increased expression of COL3A1 mRNA (PMID 22206623)
- Folic Acid inhibits the reaction [1,2-Dimethylhydrazine results in increased expression of COL4A1 mRNA] (PMID 22206623)
- [1,2-Dimethylhydrazine co-treated with Folic Acid] results in increased expression of COL4A6 mRNA (PMID 22206623)
- [1,2-Dimethylhydrazine co-treated with Folic Acid] results in increased expression of COL5A1 mRNA (PMID 22206623)
- [1,2-Dimethylhydrazine co-treated with Folic Acid] results in increased expression of COL6A1 mRNA (PMID 22206623)
- Folic Acid inhibits the reaction [1,2-Dimethylhydrazine results in increased expression of COL6A2 mRNA] (PMID 22206623)
- [1,2-Dimethylhydrazine co-treated with Folic Acid] results in increased expression of COL7A1 mRNA (PMID 22206623)
- [1,2-Dimethylhydrazine co-treated with Folic Acid] results in decreased expression of COLGALT1 mRNA (PMID 22206623)
- [1,2-Dimethylhydrazine co-treated with Folic Acid] results in decreased expression of COMMD1 mRNA (PMID 22206623)
- [1,2-Dimethylhydrazine co-treated with Folic Acid] results in decreased expression of COMMD10 mRNA (PMID 22206623)
- [1,2-Dimethylhydrazine co-treated with Folic Acid] results in decreased expression of COMMD3 mRNA (PMID 22206623)
- [1,2-Dimethylhydrazine co-treated with Folic Acid] results in decreased expression of COMMD4 mRNA (PMID 22206623)
- [1,2-Dimethylhydrazine co-treated with Folic Acid] results in decreased expression of COMMD5 mRNA (PMID 22206623)
- [1,2-Dimethylhydrazine co-treated with Folic Acid] results in decreased expression of COMMD6 mRNA (PMID 22206623)
- [1,2-Dimethylhydrazine co-treated with Folic Acid] results in decreased expression of COMMD7 mRNA (PMID 22206623)
- [1,2-Dimethylhydrazine co-treated with Folic Acid] results in decreased expression of COMMD9 mRNA (PMID 22206623)
- [1,2-Dimethylhydrazine co-treated with Folic Acid] results in decreased expression of COMTD1 mRNA (PMID 22206623)
- Folic Acid inhibits the reaction [1,2-Dimethylhydrazine results in decreased expression of COPA mRNA] (PMID 22206623)
- [1,2-Dimethylhydrazine co-treated with Folic Acid] results in increased expression of COPB1 mRNA (PMID 22206623)
- [1,2-Dimethylhydrazine co-treated with Folic Acid] results in decreased expression of COPB2 mRNA (PMID 22206623)
- [1,2-Dimethylhydrazine co-treated with Folic Acid] results in decreased expression of COPE mRNA (PMID 22206623)
- [1,2-Dimethylhydrazine co-treated with Folic Acid] results in decreased expression of COPRS mRNA (PMID 22206623)
- Folic Acid inhibits the reaction [1,2-Dimethylhydrazine results in decreased expression of COPS2 mRNA] (PMID 22206623)
- Folic Acid inhibits the reaction [1,2-Dimethylhydrazine results in increased expression of COPS3 mRNA] (PMID 22206623)
- [1,2-Dimethylhydrazine co-treated with Folic Acid] results in decreased expression of COPS4 mRNA (PMID 22206623)
- Folic Acid inhibits the reaction [1,2-Dimethylhydrazine results in increased expression of COPS5 mRNA] (PMID 22206623)
- [1,2-Dimethylhydrazine co-treated with Folic Acid] results in decreased expression of COPS7B mRNA (PMID 22206623)
- Folic Acid inhibits the reaction [1,2-Dimethylhydrazine results in increased expression of COPS8 mRNA] (PMID 22206623)
- [1,2-Dimethylhydrazine co-treated with Folic Acid] results in decreased expression of COPZ1 mRNA (PMID 22206623)
- [1,2-Dimethylhydrazine co-treated with Folic Acid] results in decreased expression of COQ10B mRNA (PMID 22206623)
- [1,2-Dimethylhydrazine co-treated with Folic Acid] results in decreased expression of COQ2 mRNA (PMID 22206623)
- [1,2-Dimethylhydrazine co-treated with Folic Acid] results in decreased expression of COQ4 mRNA (PMID 22206623)
- [1,2-Dimethylhydrazine co-treated with Folic Acid] results in increased expression of COQ6 mRNA (PMID 22206623)
- [1,2-Dimethylhydrazine co-treated with Folic Acid] results in decreased expression of COQ7 mRNA (PMID 22206623)
- [1,2-Dimethylhydrazine co-treated with Folic Acid] results in increased expression of COQ8B mRNA (PMID 22206623)
- [1,2-Dimethylhydrazine co-treated with Folic Acid] results in decreased expression of COQ9 mRNA (PMID 22206623)
- [1,2-Dimethylhydrazine co-treated with Folic Acid] results in increased expression of CORO1A mRNA (PMID 22206623)
- [1,2-Dimethylhydrazine co-treated with Folic Acid] results in decreased expression of CORO1B mRNA (PMID 22206623)
- [1,2-Dimethylhydrazine co-treated with Folic Acid] results in decreased expression of COX11 mRNA (PMID 22206623)
- [1,2-Dimethylhydrazine co-treated with Folic Acid] results in decreased expression of COX14 mRNA (PMID 22206623)
- [1,2-Dimethylhydrazine co-treated with Folic Acid] results in decreased expression of COX16 mRNA (PMID 22206623)
- [1,2-Dimethylhydrazine co-treated with Folic Acid] results in decreased expression of COX19 mRNA (PMID 22206623)
- [1,2-Dimethylhydrazine co-treated with Folic Acid] results in decreased expression of COX20 mRNA (PMID 22206623)
- [1,2-Dimethylhydrazine co-treated with Folic Acid] results in decreased expression of COX4I1 mRNA (PMID 22206623)
- [1,2-Dimethylhydrazine co-treated with Folic Acid] results in decreased expression of COX5A mRNA (PMID 22206623)
- [1,2-Dimethylhydrazine co-treated with Folic Acid] results in decreased expression of COX5B mRNA (PMID 22206623)
- [1,2-Dimethylhydrazine co-treated with Folic Acid] results in decreased expression of COX6A1 mRNA (PMID 22206623)
- [1,2-Dimethylhydrazine co-treated with Folic Acid] results in decreased expression of COX6B1 mRNA (PMID 22206623)
- [1,2-Dimethylhydrazine co-treated with Folic Acid] results in decreased expression of COX6C mRNA (PMID 22206623)
- [1,2-Dimethylhydrazine co-treated with Folic Acid] results in decreased expression of COX7A2 mRNA (PMID 22206623)
- [1,2-Dimethylhydrazine co-treated with Folic Acid] results in decreased expression of COX7B mRNA (PMID 22206623)
- [1,2-Dimethylhydrazine co-treated with Folic Acid] results in decreased expression of COX8A mRNA (PMID 22206623)
- [1,2-Dimethylhydrazine co-treated with Folic Acid] results in decreased expression of CPAP mRNA (PMID 22206623)
- Folic Acid inhibits the reaction [1,2-Dimethylhydrazine results in decreased expression of CPE mRNA] (PMID 22206623)
- Folic Acid inhibits the reaction [1,2-Dimethylhydrazine results in decreased expression of CPEB3 mRNA] (PMID 22206623)
- Folic Acid inhibits the reaction [1,2-Dimethylhydrazine results in decreased expression of CPLX2 mRNA] (PMID 22206623)
- [1,2-Dimethylhydrazine co-treated with Folic Acid] results in decreased expression of CPNE3 mRNA (PMID 22206623)
- [1,2-Dimethylhydrazine co-treated with Folic Acid] results in decreased expression of CPOX mRNA (PMID 22206623)
- [1,2-Dimethylhydrazine co-treated with Folic Acid] results in decreased expression of CPQ mRNA (PMID 22206623)
- Folic Acid inhibits the reaction [1,2-Dimethylhydrazine results in increased expression of CPSF1 mRNA] (PMID 22206623)
- [1,2-Dimethylhydrazine co-treated with Folic Acid] results in decreased expression of CPSF4 mRNA (PMID 22206623)
- [1,2-Dimethylhydrazine co-treated with Folic Acid] results in decreased expression of CPT1A mRNA (PMID 22206623)
- [1,2-Dimethylhydrazine co-treated with Folic Acid] results in decreased expression of CPT2 mRNA (PMID 22206623)
- [1,2-Dimethylhydrazine co-treated with Folic Acid] results in increased expression of CR1L mRNA (PMID 22206623)
- [1,2-Dimethylhydrazine co-treated with Folic Acid] results in decreased expression of CRACDL mRNA (PMID 22206623)
- [1,2-Dimethylhydrazine co-treated with Folic Acid] results in decreased expression of CRACR2B mRNA (PMID 22206623)
- [1,2-Dimethylhydrazine co-treated with Folic Acid] results in decreased expression of CREB3 mRNA (PMID 22206623)
- [1,2-Dimethylhydrazine co-treated with Folic Acid] results in increased expression of CREB3L1 mRNA (PMID 22206623)
- [1,2-Dimethylhydrazine co-treated with Folic Acid] results in decreased expression of CREBZF mRNA (PMID 22206623)
- [1,2-Dimethylhydrazine co-treated with Folic Acid] results in decreased expression of CREG1 mRNA (PMID 22206623)
- [1,2-Dimethylhydrazine co-treated with Folic Acid] results in decreased expression of CRELD2 mRNA (PMID 22206623)
- [1,2-Dimethylhydrazine co-treated with Folic Acid] results in decreased expression of CRIPT mRNA (PMID 22206623)
- [1,2-Dimethylhydrazine co-treated with Folic Acid] results in increased expression of CRLF3 mRNA (PMID 22206623)
- [1,2-Dimethylhydrazine co-treated with Folic Acid] results in decreased expression of CRLS1 mRNA (PMID 22206623)
- Folic Acid inhibits the reaction [1,2-Dimethylhydrazine results in decreased expression of CRMP1 mRNA] (PMID 22206623)
- Folic Acid inhibits the reaction [1,2-Dimethylhydrazine results in decreased expression of CRTAC1 mRNA] (PMID 22206623)
- [1,2-Dimethylhydrazine co-treated with Folic Acid] results in decreased expression of CRTAP mRNA (PMID 22206623)
- [1,2-Dimethylhydrazine co-treated with Folic Acid] results in decreased expression of CRTC2 mRNA (PMID 22206623)
- [1,2-Dimethylhydrazine co-treated with Folic Acid] results in increased expression of CRY2 mRNA (PMID 22206623)
- [1,2-Dimethylhydrazine co-treated with Folic Acid] results in increased expression of CRYAB mRNA (PMID 22206623)
- [1,2-Dimethylhydrazine co-treated with Folic Acid] results in decreased expression of CRYBG1 mRNA (PMID 22206623)
- [1,2-Dimethylhydrazine co-treated with Folic Acid] results in decreased expression of CRYL1 mRNA (PMID 22206623)
- [1,2-Dimethylhydrazine co-treated with Folic Acid] results in decreased expression of CRYM mRNA (PMID 22206623)
- [1,2-Dimethylhydrazine co-treated with Folic Acid] results in decreased expression of CRYZ mRNA (PMID 22206623)
- [1,2-Dimethylhydrazine co-treated with Folic Acid] results in decreased expression of CRYZL1 mRNA (PMID 22206623)
- [1,2-Dimethylhydrazine co-treated with Folic Acid] results in decreased expression of CSAD mRNA (PMID 22206623)
- [1,2-Dimethylhydrazine co-treated with Folic Acid] results in decreased expression of CSDE1 mRNA (PMID 22206623)
- [1,2-Dimethylhydrazine co-treated with Folic Acid] results in decreased expression of CSE1L mRNA (PMID 22206623)
- Folic Acid inhibits the reaction [1,2-Dimethylhydrazine results in increased expression of CSF1 mRNA] (PMID 22206623)
- [1,2-Dimethylhydrazine co-treated with Folic Acid] results in decreased expression of CSF2RA mRNA (PMID 22206623)
- [1,2-Dimethylhydrazine co-treated with Folic Acid] results in increased expression of CSF2RB mRNA (PMID 22206623)
- [1,2-Dimethylhydrazine co-treated with Folic Acid] results in decreased expression of CSGALNACT2 mRNA (PMID 22206623)
- Folic Acid inhibits the reaction [1,2-Dimethylhydrazine results in decreased expression of CSN3 mRNA] (PMID 22206623)
- [1,2-Dimethylhydrazine co-treated with Folic Acid] results in decreased expression of CSNK1A1 mRNA (PMID 22206623)
- [1,2-Dimethylhydrazine co-treated with Folic Acid] results in increased expression of CSNK1E mRNA (PMID 22206623)
- Folic Acid inhibits the reaction [1,2-Dimethylhydrazine results in increased expression of CSNK1G2 mRNA] (PMID 22206623)
- [1,2-Dimethylhydrazine co-treated with Folic Acid] results in decreased expression of CSNK1G3 mRNA (PMID 22206623)
- [1,2-Dimethylhydrazine co-treated with Folic Acid] results in decreased expression of CSNK2A1 mRNA (PMID 22206623)
- [1,2-Dimethylhydrazine co-treated with Folic Acid] results in decreased expression of CSNK2A2 mRNA (PMID 22206623)
- [1,2-Dimethylhydrazine co-treated with Folic Acid] results in decreased expression of CSNK2B mRNA (PMID 22206623)
- Folic Acid inhibits the reaction [1,2-Dimethylhydrazine results in decreased expression of CSPP1 mRNA] (PMID 22206623)
- [1,2-Dimethylhydrazine co-treated with Folic Acid] results in increased expression of CSRP1 mRNA (PMID 22206623)
- [1,2-Dimethylhydrazine co-treated with Folic Acid] results in decreased expression of CSRP2 mRNA (PMID 22206623)
- [1,2-Dimethylhydrazine co-treated with Folic Acid] results in decreased expression of CST3 mRNA (PMID 22206623)
- [1,2-Dimethylhydrazine co-treated with Folic Acid] results in decreased expression of CSTF1 mRNA (PMID 22206623)
- [1,2-Dimethylhydrazine co-treated with Folic Acid] results in decreased expression of CSTF2T mRNA (PMID 22206623)
- [1,2-Dimethylhydrazine co-treated with Folic Acid] results in decreased expression of CSTF3 mRNA (PMID 22206623)
- Folic Acid inhibits the reaction [1,2-Dimethylhydrazine results in increased expression of CTBP2 mRNA] (PMID 22206623)
- [1,2-Dimethylhydrazine co-treated with Folic Acid] results in decreased expression of CTCF mRNA (PMID 22206623)
- [1,2-Dimethylhydrazine co-treated with Folic Acid] results in decreased expression of CTDNEP1 mRNA (PMID 22206623)
- [1,2-Dimethylhydrazine co-treated with Folic Acid] results in decreased expression of CTDSP1 mRNA (PMID 22206623)
- [1,2-Dimethylhydrazine co-treated with Folic Acid] results in decreased expression of CTDSPL mRNA (PMID 22206623)
- [1,2-Dimethylhydrazine co-treated with Folic Acid] results in decreased expression of CTH mRNA (PMID 22206623)
- [1,2-Dimethylhydrazine co-treated with Folic Acid] results in increased expression of CTIF mRNA (PMID 22206623)
- [1,2-Dimethylhydrazine co-treated with Folic Acid] results in increased expression of CTLA2A mRNA (PMID 22206623)
- [1,2-Dimethylhydrazine co-treated with Folic Acid] results in decreased expression of CTNNA1 mRNA (PMID 22206623)
- [1,2-Dimethylhydrazine co-treated with Folic Acid] results in decreased expression of CTNNB1 mRNA (PMID 22206623)
- [1,2-Dimethylhydrazine co-treated with Folic Acid] results in decreased expression of CTNNBIP1 mRNA (PMID 22206623)
- [1,2-Dimethylhydrazine co-treated with Folic Acid] results in increased expression of CTNNBL1 mRNA (PMID 22206623)
- [1,2-Dimethylhydrazine co-treated with Folic Acid] results in increased expression of CTNND1 mRNA (PMID 22206623)
- Folic Acid inhibits the reaction [1,2-Dimethylhydrazine results in increased expression of CTPS1 mRNA] (PMID 22206623)
- [1,2-Dimethylhydrazine co-treated with Folic Acid] results in decreased expression of CTPS2 mRNA (PMID 22206623)
- Folic Acid inhibits the reaction [1,2-Dimethylhydrazine results in increased expression of CTR9 mRNA] (PMID 22206623)
- [1,2-Dimethylhydrazine co-treated with Folic Acid] results in increased expression of CTRB1 mRNA (PMID 22206623)
- [1,2-Dimethylhydrazine co-treated with Folic Acid] results in decreased expression of CTSA mRNA (PMID 22206623)
- Folic Acid inhibits the reaction [1,2-Dimethylhydrazine results in decreased expression of CTSB mRNA] (PMID 22206623)
- [1,2-Dimethylhydrazine co-treated with Folic Acid] results in decreased expression of CTSC mRNA (PMID 22206623)
- Folic Acid inhibits the reaction [1,2-Dimethylhydrazine results in increased expression of CTSD mRNA] (PMID 22206623)
- [1,2-Dimethylhydrazine co-treated with Folic Acid] results in decreased expression of CTSF mRNA (PMID 22206623)
- [1,2-Dimethylhydrazine co-treated with Folic Acid] results in decreased expression of CTSL mRNA (PMID 22206623)
- [1,2-Dimethylhydrazine co-treated with Folic Acid] results in decreased expression of CTSS mRNA (PMID 22206623)
- [1,2-Dimethylhydrazine co-treated with Folic Acid] results in increased expression of CTTN mRNA (PMID 22206623)
- [1,2-Dimethylhydrazine co-treated with Folic Acid] results in decreased expression of CTTNBP2NL mRNA (PMID 22206623)
- Folic Acid inhibits the reaction [1,2-Dimethylhydrazine results in increased expression of CTU2 mRNA] (PMID 22206623)
- Folic Acid inhibits the reaction [1,2-Dimethylhydrazine results in increased expression of CTXN1 mRNA] (PMID 22206623)
- [1,2-Dimethylhydrazine co-treated with Folic Acid] results in decreased expression of CUEDC1 mRNA (PMID 22206623)
- [1,2-Dimethylhydrazine co-treated with Folic Acid] results in increased expression of CUEDC2 mRNA (PMID 22206623)
- [1,2-Dimethylhydrazine co-treated with Folic Acid] results in decreased expression of CUL1 mRNA (PMID 22206623)
- Folic Acid inhibits the reaction [1,2-Dimethylhydrazine results in decreased expression of CUL2 mRNA] (PMID 22206623)
- [1,2-Dimethylhydrazine co-treated with Folic Acid] results in decreased expression of CUL3 mRNA (PMID 22206623)
- Folic Acid inhibits the reaction [1,2-Dimethylhydrazine results in increased expression of CUL4A mRNA] (PMID 22206623)
- [1,2-Dimethylhydrazine co-treated with Folic Acid] results in decreased expression of CUL4B mRNA (PMID 22206623)
- [1,2-Dimethylhydrazine co-treated with Folic Acid] results in increased expression of CUL7 mRNA (PMID 22206623)
- [1,2-Dimethylhydrazine co-treated with Folic Acid] results in decreased expression of CUTAL mRNA (PMID 22206623)
- [1,2-Dimethylhydrazine co-treated with Folic Acid] results in decreased expression of CWC15 mRNA (PMID 22206623)
- Folic Acid inhibits the reaction [1,2-Dimethylhydrazine results in increased expression of CWC22 mRNA] (PMID 22206623)
- [1,2-Dimethylhydrazine co-treated with Folic Acid] results in decreased expression of CX3CL1 mRNA (PMID 22206623)
- Folic Acid inhibits the reaction [1,2-Dimethylhydrazine results in decreased expression of CXADR mRNA] (PMID 22206623)
- [1,2-Dimethylhydrazine co-treated with Folic Acid] results in increased expression of CXCL12 mRNA (PMID 22206623)
- [1,2-Dimethylhydrazine co-treated with Folic Acid] results in increased expression of CXCL16 mRNA (PMID 22206623)
- [1,2-Dimethylhydrazine co-treated with Folic Acid] results in decreased expression of CXXC1 mRNA (PMID 22206623)
- Folic Acid inhibits the reaction [1,2-Dimethylhydrazine results in increased expression of CYB561D1 mRNA] (PMID 22206623)
- [1,2-Dimethylhydrazine co-treated with Folic Acid] results in decreased expression of CYB561D2 mRNA (PMID 22206623)
- [1,2-Dimethylhydrazine co-treated with Folic Acid] results in decreased expression of CYB5B mRNA (PMID 22206623)
- Folic Acid inhibits the reaction [1,2-Dimethylhydrazine results in increased expression of CYB5R1 mRNA] (PMID 22206623)
- [1,2-Dimethylhydrazine co-treated with Folic Acid] results in decreased expression of CYB5R3 mRNA (PMID 22206623)
- [1,2-Dimethylhydrazine co-treated with Folic Acid] results in decreased expression of CYBC1 mRNA (PMID 22206623)
- [1,2-Dimethylhydrazine co-treated with Folic Acid] results in decreased expression of CYC1 mRNA (PMID 22206623)
- [1,2-Dimethylhydrazine co-treated with Folic Acid] results in decreased expression of CYCS mRNA (PMID 22206623)
- [1,2-Dimethylhydrazine co-treated with Folic Acid] results in decreased expression of CYP20A1 mRNA (PMID 22206623)
- Folic Acid inhibits the reaction [1,2-Dimethylhydrazine results in decreased expression of CYP2B13 mRNA] (PMID 22206623)
- [1,2-Dimethylhydrazine co-treated with Folic Acid] results in decreased expression of CYP2C55 mRNA (PMID 22206623)
- [1,2-Dimethylhydrazine co-treated with Folic Acid] results in decreased expression of CYP2C65 mRNA (PMID 22206623)
- [1,2-Dimethylhydrazine co-treated with Folic Acid] results in decreased expression of CYP2C66 mRNA (PMID 22206623)
- Folic Acid inhibits the reaction [1,2-Dimethylhydrazine results in decreased expression of CYP2C70 mRNA] (PMID 22206623)
- [1,2-Dimethylhydrazine co-treated with Folic Acid] results in decreased expression of CYP2D34 mRNA (PMID 22206623)
- Folic Acid inhibits the reaction [1,2-Dimethylhydrazine results in decreased expression of CYP46A1 mRNA] (PMID 22206623)
- [1,2-Dimethylhydrazine co-treated with Folic Acid] results in decreased expression of CYP4F13 mRNA (PMID 22206623)
- [1,2-Dimethylhydrazine co-treated with Folic Acid] results in increased expression of CYP4F18 mRNA (PMID 22206623)
- [1,2-Dimethylhydrazine co-treated with Folic Acid] results in decreased expression of CYREN mRNA (PMID 22206623)
- [1,2-Dimethylhydrazine co-treated with Folic Acid] results in increased expression of CYTH2 mRNA (PMID 22206623)
- [1,2-Dimethylhydrazine co-treated with Folic Acid] results in increased expression of CYTH4 mRNA (PMID 22206623)
- [1,2-Dimethylhydrazine co-treated with Folic Acid] results in increased expression of CZIB mRNA (PMID 22206623)
- [1,2-Dimethylhydrazine co-treated with Folic Acid] results in decreased expression of D6WSU163E mRNA (PMID 22206623)
- [1,2-Dimethylhydrazine co-treated with Folic Acid] results in decreased expression of D8ERTD738E mRNA (PMID 22206623)
- [1,2-Dimethylhydrazine co-treated with Folic Acid] results in decreased expression of DAD1 mRNA (PMID 22206623)
- Folic Acid inhibits the reaction [1,2-Dimethylhydrazine results in increased expression of DAG1 mRNA] (PMID 22206623)
- [1,2-Dimethylhydrazine co-treated with Folic Acid] results in decreased expression of DAGLB mRNA (PMID 22206623)
- [1,2-Dimethylhydrazine co-treated with Folic Acid] results in decreased expression of DAP mRNA (PMID 22206623)
- [1,2-Dimethylhydrazine co-treated with Folic Acid] results in increased expression of DAP3 mRNA (PMID 22206623)
- [1,2-Dimethylhydrazine co-treated with Folic Acid] results in decreased expression of DAPK2 mRNA (PMID 22206623)
- [1,2-Dimethylhydrazine co-treated with Folic Acid] results in decreased expression of DAXX mRNA (PMID 22206623)
- Folic Acid inhibits the reaction [1,2-Dimethylhydrazine results in increased expression of DAZAP1 mRNA] (PMID 22206623)
- [1,2-Dimethylhydrazine co-treated with Folic Acid] results in decreased expression of DAZAP2 mRNA (PMID 22206623)
- [1,2-Dimethylhydrazine co-treated with Folic Acid] results in increased expression of DBH mRNA (PMID 22206623)
- [1,2-Dimethylhydrazine co-treated with Folic Acid] results in decreased expression of DBI mRNA (PMID 22206623)
- Folic Acid inhibits the reaction [1,2-Dimethylhydrazine results in increased expression of DBNDD2 mRNA] (PMID 22206623)
- Folic Acid inhibits the reaction [1,2-Dimethylhydrazine results in increased expression of DBNL mRNA] (PMID 22206623)
- [1,2-Dimethylhydrazine co-treated with Folic Acid] results in decreased expression of DCAF11 mRNA (PMID 22206623)
- [1,2-Dimethylhydrazine co-treated with Folic Acid] results in decreased expression of DCAF12 mRNA (PMID 22206623)
- Folic Acid inhibits the reaction [1,2-Dimethylhydrazine results in decreased expression of DCAF17 mRNA] (PMID 22206623)
- Folic Acid inhibits the reaction [1,2-Dimethylhydrazine results in decreased expression of DCAF8 mRNA] (PMID 22206623)
- Folic Acid inhibits the reaction [1,2-Dimethylhydrazine results in increased expression of DCAKD mRNA] (PMID 22206623)
- Folic Acid inhibits the reaction [1,2-Dimethylhydrazine results in decreased expression of DCP1B mRNA] (PMID 22206623)
- [1,2-Dimethylhydrazine co-treated with Folic Acid] results in decreased expression of DCPS mRNA (PMID 22206623)
- [1,2-Dimethylhydrazine co-treated with Folic Acid] results in increased expression of DCTN1 mRNA (PMID 22206623)
- Folic Acid inhibits the reaction [1,2-Dimethylhydrazine results in increased expression of DCTN2 mRNA] (PMID 22206623)
- [1,2-Dimethylhydrazine co-treated with Folic Acid] results in decreased expression of DCTN3 mRNA (PMID 22206623)
- Folic Acid inhibits the reaction [1,2-Dimethylhydrazine results in decreased expression of DCTN4 mRNA] (PMID 22206623)
- [1,2-Dimethylhydrazine co-treated with Folic Acid] results in decreased expression of DCTN6 mRNA (PMID 22206623)
- [1,2-Dimethylhydrazine co-treated with Folic Acid] results in decreased expression of DCTPP1 mRNA (PMID 22206623)
- [1,2-Dimethylhydrazine co-treated with Folic Acid] results in decreased expression of DCUN1D1 mRNA (PMID 22206623)
- [1,2-Dimethylhydrazine co-treated with Folic Acid] results in decreased expression of DCUN1D5 mRNA (PMID 22206623)
- [1,2-Dimethylhydrazine co-treated with Folic Acid] results in decreased expression of DCXR mRNA (PMID 22206623)
